Curated chemical-gene interactions, Comparative Toxicogenomics Database
Organism: organism not stated

The compound results in decreased activity of protein:
- ACHE (PMID 17318785)

Compound: angelicin (MeSH C011659)
